Ribosomal RNA large subunit methyltransferase E (gene RLME, UniProt Q5PLC1, HMDBP12064); also called 23S rRNA Um2552 methyltransferase, rRNA (uridine-2'-O-)-methyltransferase

Organism: Salmonella enterica subsp. enterica serovar Paratyphi A str. ATCC 9150
EC: 2.1.1.166
Specific function: Specifically methylates the uridine in position 2552 of 23S rRNA at the 2'-O position of the ribose in the fully assembled 50S ribosomal subunit.
Domains: FtsJ (PF01728)

Associated metabolites
2'-O-Methyluridine

Gene Ontology
Cellular component: cytoplasm
Molecular function: rRNA (uridine-2'-O-)-methyltransferase activity

References
PMID 15531882